A lipid-related gene of Arabidopsis thaliana (LIPID MAPS Proteome Database).

EC Number: 3.1.4.11
Catalytic Activity: 1-phosphatidyl-1D-myo-inositol 4,5- bisphosphate + H(2)O = 1D-myo-inositol 1,4,5-trisphosphate + diacylglycerol.
Cofactor: Name=Ca(2+); Xref=ChEBI:CHEBI:29108;
Function: The production of the second messenger molecules diacylglycerol (DAG) and inositol 1,4,5-trisphosphate (IP3) is mediated by activated phosphatidylinositol-specific phospholipase C enzymes. {ECO:0000250}.
Similarity: Contains 1 C2 domain. {ECO:0000255 PROSITE- ProRule:PRU00041}.
Similarity: Contains 1 PI-PLC X-box domain. {ECO:0000255 PROSITE- ProRule:PRU00270}.
Similarity: Contains 1 PI-PLC Y-box domain. {ECO:0000255 PROSITE- ProRule:PRU00271}.
Subcellular Location: Cell membrane {ECO:0000250}; Peripheral membrane protein {ECO:0000250}.
Tissue Specificity: Expressed in leaves, flowers and siliques, but not in roots. {ECO:0000269 Ref.6}.
KEGG pathways: Inositol phosphate metabolism
Reactome pathways: Fatty Acids bound to GPR40 (FFAR1) regulate insulin secretion; GPVI-mediated activation cascade; Signaling by FGFR1 fusion mutants
GO function: phosphatidylinositol phospholipase C activity (IEA); signal transducer activity (IEA)
GO process: intracellular signal transduction (IEA); lipid catabolic process (IEA)
GO component: plasma membrane (IEA)
Domains: C2 domain; PLC-like phosphodiesterase, TIM beta/alpha-barrel domain; Phosphoinositide phospholipase C family; Phospholipase C, phosphatidylinositol-specific , X domain; Phospholipase C, phosphatidylinositol-specific, Y domain; Phospholipase C, phosphoinositol-specific, EF-hand-like

Together, these records describe AT2G40116, phosphoinositide phospholipase C 6 (Arabidopsis thaliana).